The pathways involved in the development of cervical cancer
Protein Profiling in Human Papillomavirus-Associated Cervical Carcinogenesis: Cornulin as a Biomarker for Disease Progression. Gaayathri Kumarasamy, et al. Curr Issues Mol Biol. 2023 Apr;45(4). PMC10137006, F6

Summary of the pathways involved in the development of cervical cancer. The figure illustrates the upregulated (pink region) and downregulated pathways (green region) involved in cervical carcinogenesis, from normal cervix to SIL and SCC. The main signaling events mediated by HDAC Class III, necroptosis, and viral carcinogenesis are downregulated in the transformation from the normal cervix to SIL, which then become upregulated during the progression from SIL to SCC. The same pathways are also found to be upregulated in SCC compared to normal cervix, suggesting that their activation pathways trigger cancer formation. In contrast, the PI3K-Akt signaling pathway and integrins in angiogenesis are downregulated in the transition from normal cervix to SIL, as well as in SCC compared to normal cervix, which are involved in cell proliferation, growth and metastasis.

Possible Homo sapiens genes, matched automatically to the figure's text: ACP5, CD40LG, TRAF2, TRRAP, TDRD7, SCYL1, HDAC9, HDAC1, HDAC2, HDAC3, HDAC8, HDAC4, HDAC5, HDAC7, HDAC6, HDAC10, SIRT1, SIRT2, SIRT3, SIRT4, SIRT5, SIRT6, SIRT7, HDAC11, ITGA1, ITGA10, ITGA11, ITGA2, ITGA2B, ITGA3, ITGA4, ITGA5, ITGA6, ITGA7, ITGA8, ITGA9, ITGAD, ITGAE, ITGAL, ITGAM, ITGAV, ITGAX, ITGB1, ITGB2, ITGB3, ITGB4, ITGB5, ITGB6, ITGB7, ITGB8, ITGBL1, PMEL, STIL, FLT4, SERPINB3
